Clavaminic acid <=> Clavulanate-9-aldehyde
KEGG reaction R05470

Equation
Clavaminic acid <=> Clavulanate-9-aldehyde

Compounds
- Clavaminic acid (C06660, C8H10N2O4)
- Clavulanate-9-aldehyde (C06661, C8H7NO5)

Substrate-product pairs
- Clavaminic acid / Clavulanate-9-aldehyde (RC01392)

Pathways
- Clavulanic acid biosynthesis (map00331)
- Metabolic pathways (map01100)
- Biosynthesis of secondary metabolites (map01110)

Comment
- enzyme not yet characterized
- deamination, double epimerisation

Cross-references
- RHEA: 42431

References
- McGowan SJ et al. Bacterial production of carbapenems and clavams: evolution of beta-lactam antibiotic pathways. Trends Microbiol 6:203-8 (1998) PMID:9614345
